# References for The Artificial Tyroserleutide Transporter (ATT or 5F-C12) Family (TC 1.D.273)

Luo, D., C. Jia, X. Zhu, J. Zhou, P. Li, J. Wan, Q. Yang, R. Ding, X. Gao, Z. Zeng, and C. Ren. (2025). Artificial Tyroserleutide Transporters for Synergistic Cancer Therapy. JACS Au 5: 2580-2592.